Ucp1 (MGI:MGI:98894)
Organism: Mus musculus
Type: Gene Ontology causal activity model

Annotated activities:
- Ucp1 acts causally upstream of or within regulation of transcription by RNA polymerase II [PMID 17670746]
- Ucp1 has oxidative phosphorylation uncoupler activity [PMID 12910269]
- Ucp1 has protein binding; input Cidea [PMID 12910269]
Other statements:
- Ucp1 (located in mitochondrial envelope) [PMID 12910269]
- Ucp1 (located in mitochondrion (part of brain)) [PMID 14651853]
- Ucp1 (located in mitochondrion (part of liver)) [PMID 14651853]
- Ucp1 (located in mitochondrion (part of metanephros)) [PMID 14651853]
- Ucp1 (located in mitochondrion) [PMID 18614015]